Sepiapterin
KEGG compound C00835

[Properties]
Formula: C9H11N5O3
Exact mass: 237.0862
Mol weight: 237.22

[Reactions]
Sepiapterin + H2O <=> Xanthopterin-B2 + Ammonia (R02974, EC 3.5.4.24)
7,8-Dihydrobiopterin + NADP+ <=> Sepiapterin + NADPH + H+ (R02975, EC 1.1.1.153, 1.1.1.184)
L-threo-7,8-Dihydrobiopterin + NADP+ <=> Sepiapterin + NADPH + H+ (R09989, EC 1.1.1.325)
6-Lactoyl-5,6,7,8-tetrahydropterin <=> Sepiapterin (R11766)

[Pathways]
Folate biosynthesis (map00790)
Metabolic pathways (map01100)

[Comment]
Same as: D12286

[Cross-references]
CAS: 17094-01-8
PubChem: 4093
ChEBI: 16095
J-GLOBAL: J533.231A
